MNXR122827: RXN-945.c

Reaction: succinyl-CoA + 3-methylbenzoyl-CoA + a reduced two electron carrier = CoA + Acceptor + (3-methylphenyl)itaconyl-CoA + H2O
Not balanced or not checked.
Compounds:
- succinyl-CoA (MNXM1104774; chebi:57292), C25H35N7O19P3S, charge -5, SMILES CC(C)(COP(=O)([O-])OP(=O)([O-])OC[C@H]1O[C@@H](N2C=NC3=C2N=CN=C3N)[C@H](O)[C@@H]1OP(=O)([O-])[O-])[C@@H](O)C(=O)NCCC(=O)NCCSC(=O)CCC(=O)[O-]
- 3-methylbenzoyl-CoA (MNXM14589; metacycM:3-METHYLBENZOYL-COA), C29H38N7O17P3S, charge -4, SMILES CC1=CC=CC(C(=O)SCCNC(=O)CCNC(=O)[C@H](O)C(C)(C)COP(=O)([O-])OP(=O)([O-])OC[C@H]2O[C@@H](N3C=NC4=C3N=CN=C4N)[C@H](O)[C@@H]2OP(=O)([O-])[O-])=C1
- a reduced two electron carrier (MNXM36; metacycM:Donor-H2), H4*, charge 0, SMILES [H][*]([H])([H])[H]
- CoA (MNXM727276; chebi:57287), C21H32N7O16P3S, charge -4, SMILES CC(C)(COP(=O)([O-])OP(=O)([O-])OC[C@H]1O[C@@H](N2C=NC3=C2N=CN=C3N)[C@H](O)[C@@H]1OP(=O)([O-])[O-])[C@@H](O)C(=O)NCCC(=O)NCCS
- Acceptor (MNXM8975; keggC:C00028)
- (3-methylphenyl)itaconyl-CoA (MNXM9417; metacycM:3-METHYLPHENYLITACONYL-COA), C33H41N7O19P3S, charge -5, SMILES CC1=CC=CC(/C=C(\CC(=O)[O-])C(=O)SCCNC(=O)CCNC(=O)[C@H](O)C(C)(C)COP(=O)([O-])OP(=O)([O-])OC[C@H]2O[C@@H](N3C=NC4=C3N=CN=C4N)[C@H](O)[C@@H]2OP(=O)([O-])[O-])=C1
- H2O (WATER; mnx:WATER), H2O, charge 0, SMILES [H]O[H]

The same reaction in each source database:
- MetaCyc RXN-945: H2O + (3-methylphenyl)itaconyl-CoA + an oxidized electron carrier + coenzyme A => 3-methylbenzoyl-CoA + a reduced two electron carrier + succinyl-CoA
- ModelSEED rxn25579 (RXN-945.c): H2O + CoA + (3-methylphenyl)itaconyl-CoA + Acceptor = Succinyl-CoA + 3-methylbenzoyl-CoA + Donor-H2
